Equation: 15-cis-phytoene + 2 A = all-trans-zeta-carotene + 2 AH2
Participants:
- 15-cis-phytoene: CHEBI:27787; formula C40H64, charge 0; SMILES CC(C)=CCC/C(C)=C/CC/C(C)=C/CC/C(C)=C/C=C\C=C(/C)CC/C=C(\C)CC/C=C(\C)CCC=C(C)C
- 2 x A [hydrogen acceptor]: CHEBI:13193; formula R, charge 0; SMILES *
- all-trans-zeta-carotene [all-trans-ζ-carotene]: CHEBI:28068; formula C40H60, charge 0; SMILES CC(C)=CCC/C(C)=C/CC/C(C)=C/C=C/C(C)=C/C=C/C=C(C)/C=C/C=C(\C)CC/C=C(\C)CCC=C(C)C
- 2 x AH2 [hydrogen donor]: CHEBI:17499; formula H2R, charge 0; SMILES [H]*[H]
Reaction SMILES (left to right): CC(C)=CCC/C(C)=C/CC/C(C)=C/CC/C(C)=C/C=C\C=C(/C)CC/C=C(\C)CC/C=C(\C)CCC=C(C)C.*.*>>CC(C)=CCC/C(C)=C/CC/C(C)=C/C=C/C(C)=C/C=C/C=C(C)/C=C/C=C(\C)CC/C=C(\C)CCC=C(C)C.[H]*[H].[H]*[H]
Status: approved, chemically balanced.

Enzymes curated in Swiss-Prot (1 proteins, 1 organisms):
- Myxococcus xanthus: carA2 (P54979; experimental; PMID:17662111)

Literature: PMID:17662111

Enzyme classification: EC 1.3.99.29, phytoene desaturase (zeta-carotene-forming)
Cross-references: KEGG R09693; MetaCyc RXN-12410
Comment: Multi-step reaction: RHEA:30603 and RHEA:30607
Rhea entry RHEA:30615.
